Reaction: 2-Bromo-5,6-dichloro-1-(beta-D-ribofuranosyl)benzimidazole + L-phenylalanine = 5'-L-Phenylalanyl-2-bromo-5,6-dichloro-1-(beta-D-ribofuranosyl)benzimidazole + H2O
Not balanced or not checked.
Compounds:
- 2-Bromo-5,6-dichloro-1-(beta-D-ribofuranosyl)benzimidazole (MNXM164116; sabiorkM:27724)
- L-phenylalanine (MNXM741664; chebi:58095), C9H11NO2, charge 0, SMILES [NH3+][C@@H](CC1=CC=CC=C1)C(=O)[O-]
- 5'-L-Phenylalanyl-2-bromo-5,6-dichloro-1-(beta-D-ribofuranosyl)benzimidazole (MNXM166505; sabiorkM:27725)
- H2O (WATER; mnx:WATER), H2O, charge 0, SMILES [H]O[H]

The same reaction in each source database:
- SABIO-RK: H2O + 5'-L-Phenylalanyl-2-bromo-5,6-dichloro-1-(beta-D-ribofuranosyl)benzimidazole = L-Phenylalanine + 2-Bromo-5,6-dichloro-1-(beta-D-ribofuranosyl)benzimidazole

Names: carboxylesterase; alpha-amino-acid esterase
EC numbers: 3.1.1.1 (carboxylesterase); 3.1.1.43 (alpha-amino-acid esterase)
Source identifiers: SABIO-RK 12434
MetaNetX MNXR131324
